KLC4: pathway-derived functional interactions
Reactome functional interaction network. Organism: Homo sapiens.

- KLC4 is acted on by [catalysis] BACE1.
- KLC4 is functionally linked, without direction, to [same complex, shared input] APP.